Possible Homo sapiens genes, matched automatically to the figure's text: FBXW7, DLL4, DLL1, DLL3, CCL19

Caption: Targeting Notch1 pathway in CLL. Notch1 signaling is activated by one of the Notch ligands (DLL1,3,4 or Jagged-1,2) that binds to the Notch1 receptor on a contacting cell, with subsequent induction of a series of proteolytic events mediated by ADAM-metalloproteases and γ-secretases. These events promote the release of active Notch intracellular domain (NICD). NICD translocates to the nucleus where activates the transcription of target genes together with several transcriptional regulators. Notch1 signaling is shut down by phosphorylation of NICD and subsequent poly-ubiquitination (Ub) by F-box containing protein (FBXW7) that acts as a signal for proteasomal degradation. In CLL, recurrent mutations in NOTCH1 PEST domain and 3′UTR stabilize the protein and delay its turnover. Although rare, loss of function mutations in FBXW7 has been also described. In CLL, Notch1 signaling modulates CCL19-driven migration and immune escape by PD-1/PD-L1 axis as well as T-cell exhaustion. Notch1 also induces CD20 downregulation through an epigenetic mechanism. Targeted drugs are highlighted in green. Pill icon: approved drugs and Erlenmeyer icon: preclinical studies or clinical trials. GSIs: γ-secretase inhibitors, mAb: monoclonal antibody.
Paper: Challenges with Approved Targeted Therapies against Recurrent Mutations in CLL: A Place for New Actionable Targets. Irene López-Oreja, et al. Cancers (Basel). 2021 Jul;13(13):3150. PMC8269088, F2
Pathway figure: Challenges with Approved Targeted Therapies against Recurrent Mutations in CLL: A Place for New Actionable Targets
